Curated chemical-gene interactions, Comparative Toxicogenomics Database
Organism: Rattus norvegicus

The compound results in increased expression of mRNA:
- Aco1, Apex1, Atf3, Ccnb1, Cct3, Cdk1, Cdk16, Cdk4, Cgrrf1, Cr1l, Cstb, Ctsd, Ddah1, Ddx21, Dut, Eef1g, Eef2, Eif4ebp1, Fam162a, Fkbp4, Gadd45a, Gss, Gsta2, H2ax, H2az1, Hdc, Hmgb2, Hmox1, Hsf1, Hspa9, Hspb1, Hspe1, Hsph1, Ide, Igfbp1, Lgals3, Mcm6, Myc, Nap1l1, Npm1, Odc1, Pcna, Psma1, Psma2, Psma4, Psma5, Psma7, Psmb1, Psmb3, Psmb4, Psmb5, Psmc1, Psmc2, Psmc4, Psmc5, Psmd1, Ptp4a1, Rheb, Rpl10, Rpl10a, Rpl13, Rpl15, Rpl17, Rpl23, Rpl6, Rpl7a, Rpl8, Rps15a, Rps24, Rps27l, Rps3, Rps4x, Rps7, Rpsa, Selenow, Stmn1, Tat, Timm10b, Top2a, Tuba1c, Tubb5, Vegfa (PMID 15890375)
- Abcb1b, Aif1, Akr7a3, Aldh1a1, Anxa2, Arpc1b, Atp6v1d, Bax, Btg2, Ccnd1, Ccng1, Cd74, Cdkn1a, Ces2, Cgref1, Cryab, Ctss, Cxcl10, Dcn, Ephx1, Fcgr2a, Gas6, Gclc, Gdf15, Grpel1, Gsr, Gsta5, Irf1, Mdm2, Mgmt, Nqo1, Nrg1, Psmb8, Psmb9, Rhob, Rps19, RT1-Bb, RT1-Da, Rt1-ec2, Serpina7, Sptan1, Stat1, Tap1, Timp1, Tmsb10, Tyms, UGT1A7, Vim, Zmat3 (PMID 14600272)
- Abcb1a, Ccdc86, Dus1l, Gria3, Hectd1, Lama5, Nhej1, Phlda3, Pmm1, Trappc10 (PMID 22484513)
- Abcc3, Ces2c, Cyp1a1, Cyp2c12, Dmbt1, Gstp1, UGT2B17 (PMID 23052194)

The compound results in decreased expression of mRNA:
- Cdc20, Dkc1, Dpyd, Dusp6, Fn1, Igfbp3, Mt2, Nupr1, Obp3, Phgdh, Pttg1, Rb1, Tsc22d1, Xdh (PMID 15890375)
- Atp5mc1, Bhmt, Cyb5r3, Gls2, Gnmt, Mat1a, Mt1a, Mt2, Oat, Sds (PMID 14600272)
- Cd1d1, Gpr108, Map2k6, Rsad2 (PMID 22484513)
- Cyp2c12, Gas6 (PMID 23052194)

The compound affects the expression of mRNA:
- Cxcl3, Naglt1 (PMID 22484513)

Interactions in context:
- XDH protein results in increased reduction of the compound (PMID 15932950)

Compound: 2-nitrofluorene (MeSH C019499)
